Organism: Escherichia coli K-12 MG1655
Source: RegulonDB 14.5
Location: 2106060-2108329, reverse strand
Promoter sequences: the transcription start is the capital letter

Genes in order:
1. glf (b2036): UDP-galactopyranose mutase
2. wbbH (b2035): O-antigen polymerase

Transcription units:
- glf, wbbH. Weak evidence.

Operon: glf-rfc
